7-tosylcyclonovobiocic acid
organism not stated, Comparative Toxicogenomics Database, MeSH C535076

Effects on cell and tissue processes:
- 7-tosylcyclonovobiocic acid results in increased apoptotic process, in Cell Line, Tumor (PMID 19118525)
- 7-tosylcyclonovobiocic acid results in decreased cell cycle, in Cell Line, Tumor (PMID 19118525)
